# ArgR regulon

Organism: Mycobacterium tuberculosis H37Rv
Source: RegPrecise 3
Regulator type: Transcription factor
Regulation mode: repressor (activator)
Size: 8 genes in 1 operons
Method: comparative genomics reconstruction; positions are relative to the first gene's start codon

Regulated operons:
- argC-argJ-argB-argD-argF-argR-argG-argH. Site: TTTGCAAACTGTTGCATA at -21 (score 5.4). Genes: argC (Rv1652): N-acetyl-gamma-glutamyl-phosphate reductase (EC 1.2.1.38); argJ (Rv1653): Glutamate N-acetyltransferase (EC 2.3.1.35) / N-acetylglutamate synthase (EC 2.3.1.1); argB (Rv1654): Acetylglutamate kinase (EC 2.7.2.8); argD (Rv1655): Acetylornithine aminotransferase (EC 2.6.1.11); argF (Rv1656): Ornithine carbamoyltransferase (EC 2.1.3.3); argR (Rv1657): Arginine metabolism transcriptional regulator ArgR, ArgR family; argG (Rv1658): Argininosuccinate synthase (EC 6.3.4.5); argH (Rv1659): Argininosuccinate lyase (EC 4.3.2.1).

Biological process: Arginine biosynthesis
Effector: Arginine
Regulator family: ArgR
Regulator locus tag: Rv1657
Regulog: ArgR - Mycobacteriaceae
